# MifR (mifR, PA5511)

Organism: Pseudomonas aeruginosa PAO1
Location: Cytoplasmic
General function: positive regulation of single-species biofilm formation on inanimate substrate, phosphorelay signal transduction system, regulation of transcription, DNA-templated
Specific function: phosphorelay response regulator activity, sequence-specific DNA binding, ATP binding, transcription factor binding, DNA binding